Pyruvate fermentation to lactate in Mesomycoplasma hyopneumoniae (strain 7448) (Mycoplasma hyopneumoniae)

Class: Fermentation

Sub-pathway: (S)-lactate from pyruvate
Step 1 of 1: L-lactate dehydrogenase, gene ldh (MHP7448_0137), UniProt Q4A8M8, EC 1.1.1.27
  (S)-lactate + NAD(+) = pyruvate + NADH + H(+) [RHEA:23444]
  Location: Cytoplasm
  Evidence for the pathway: by sequence model
